Molecular alterations in oral cancer using high-throughput proteomic analysis of formalin-fixed paraffin-embedded tissue
Molecular alterations in oral cancer using high-throughput proteomic analysis of formalin-fixed paraffin-embedded tissue. Varshasnata Mohanty, et al. J Cell Commun Signal. 2021 Sep;15(3):447-459. PMC8222490, F2

Role of extracellular matrix–receptor (ECM-receptor) interaction pathway in OSCC. The ECM-receptor interaction pathway was enriched based on proteins dysregulated in Moderate-OSCC and Poor-OSCC compared to Well-OSCC. Proteins highlighted in grey were not identified in our study. Pathway enrichment analysis was performed using Reactome pathway analysis carried out using Enrichr

Automatic matches of the figure's words to Homo sapiens gene names (unchecked): COL1A1, LAMC3, CHAD, RELN, COMP, FN1, SPP1, ITGA1, ITGB1, ITGA2, ITGA3, ITGA4, ITGA5, ITGA6, ITGA7, VTN, TNC, NPNT, FRAS1, FREM1, ITGA8, ITGA9, ITGA10, ITGA11, ITGAV, ITGB7, VWF, IBSP, DMP1, DSP, ITGB3, ITGA2B, ITGB5, ITGB6, ITGB4, AGRN, HSPG2, CD44, SDC1, SV2C, CD36, GP5, GP1BA, GP1BB, GP9, GP6, DAG1, CD47, HMMR
